A compound

Properties
* Formula: C8H12N2O4
* Exact mass: 200.0797
* Mol weight: 200.19

Name of this compound: Alanylclavam
KEGG compound C17360

Cross-references
* PubChem: 96023713
* KNApSAcK: C00018492
* NIKKAJI: J82.045H
